Organism: Homo sapiens

Ligands in cell-cell communication lists:
DHH (Desert hedgehog protein): listed by CellPhoneDB v5; Signaling by Desert hedgehog; ligand-receptor
IHH (Indian hedgehog protein): listed by CellPhoneDB v5; Signaling by Indian hedgehog; ligand-receptor
SHH (Sonic hedgehog protein): listed by CellPhoneDB v5; Signaling by Sonic hedgehog; ligand-receptor

Receptor: PTCH1+CDON